Compound: Ribose triphosphate
KEGG compound C02884
Also called: D-Ribose 5-triphosphate

[Properties]
  Formula: C5H13O14P3
  Exact mass: 389.9518
  Mol weight: 390.0696

[Cross-references]
  PubChem: 5815
  ChEBI: 18159 28232
  NIKKAJI: J2.743.625K
